Peptidoglycan recycling in Francisella philomiragia subsp. philomiragia (strain ATCC 25017 / CCUG 19701 / FSC 153 / O#319-036)

Class: Cell wall biogenesis

Member: N-acetylmuramic acid 6-phosphate etherase, gene murQ (Fphi_1138), UniProt B0TXA4, EC 4.2.1.126
  N-acetyl-D-muramate 6-phosphate + H2O = N-acetyl-D-glucosamine 6-phosphate + (R)-lactate [RHEA:26410]
  Evidence for the pathway: by sequence model
